NAT2 (SGD:S000003379)
Organism: Saccharomyces cerevisiae S288C
Type: Gene Ontology causal activity model

Annotated activities:
- NAT2 acts in N-terminal peptidyl-methionine acetylation [mutant phenotype: PMID 8175741]
- NAT2 has no recorded molecular function [no data found: GO_REF:0000015]
Other statements:
- NAT2 (located in mitochondrion) [high throughput direct assay: PMID 16823961]